Curated chemical-gene interactions, Comparative Toxicogenomics Database
Organism: Canis lupus familiaris

Effects on cell and tissue processes:
- the compound results in increased regulation of heart rate, in Heart (PMID 12402731)
- Ibuprofen inhibits the reaction [the compound promotes the reaction [Phenylephrine results in increased vasoconstriction]], in Pulmonary Artery (PMID 11388535)
- [the compound co-treated with 15-Hydroxy-11 alpha,9 alpha-(epoxymethano)prosta-5,13-dienoic Acid] results in increased vasoconstriction, in Lung (PMID 10910494, 11388533)
- [the compound co-treated with Phenylephrine] results in increased vasoconstriction, in Lung (PMID 11388533)
- the compound inhibits the reaction [Arachidonic Acid results in decreased vasoconstriction], in Pulmonary Artery (PMID 11388535)
- the compound promotes the reaction [Oxygen deficiency results in increased vasoconstriction], in Lung (PMID 10485788)
- the compound promotes the reaction [Phenylephrine results in increased vasoconstriction], in Pulmonary Artery (PMID 11388535)
- the compound inhibits the reaction [Acetylcholine results in increased vasodilation], in Lung (PMID 10910494)

Compound: Propofol (MeSH D015742)
